2-sulfanyl-N(6)-L-threonylcarbamoyladenosine(37) in tRNA (cpd42091) in ModelSEED biochemistry

Formed in:
- S-Adenosyl-L-methionine + Donor-H2 + N(6)-L-threonylcarbamoyladenosine(37) in tRNA + [sulfur carrier]-SH <=> L-Methionine + H+ + 5'-Deoxyadenosine + Sulfur-Acceptors + 2-sulfanyl-N(6)-L-threonylcarbamoyladenosine(37) in tRNA + [sulfur carrier]-H (rxn50600)
Consumed in:
- S-Adenosyl-L-methionine + 2-sulfanyl-N(6)-L-threonylcarbamoyladenosine(37) in tRNA <=> S-Adenosyl-homocysteine + H+ + 2-methylsulfanyl-N(6)-L-threonylcarbamoyladenosine(37) in tRNA (rxn50602)